Pathway figure: Metabolic pathways associated with EPS production in Phaeodactylum tricornutum
Paper: Elevated pCO2 Level Affects the Extracellular Polymer Metabolism of Phaeodactylum tricornutum. Wei Zhang, et al. Front Microbiol. 2020;11:339. PMC7064563, F6
Automatic matches of the figure's words to Homo sapiens gene names (unchecked): GLC1P, FRK, MPI, NDP, GALE, MPG

Caption: Schematic of metabolic pathways associated with EPS production in Phaeodactylum tricornutum. The arrows are colored according to changes in HC conditions in metabolic processes compared to LC conditions. The red arrows indicate up-regulation of genes involved in EPS synthesis, while blue arrows indicate down-regulated genes in EPS biosynthesis. Green arrows indicate that differences in expression were not significant between treatments, while gray arrows indicate that gene expression differences were significant, but some are up-regulated. The black arrows indicate that the pathway has not been identified, while black dashed lines indicate that the UDP and GDP sugars are both NDP-sugars. Expressional patterns for identified enzymes and isoenzymes are shown together with ENSEMBL protein identifiers. Chemical compound abbreviations are as follows: Glc-6P, glucose-6-phosphate; Glc-1P, glucose-1-phosphate; Fru-6P, fructose-6-phosphate; FUC-1P, Fucose 1-phosphate; Ara-1p, Arabinose 1-phosphate; UDP-Glc, UDP-glucose; Gal-1P, galactose-1-phosphate; UDP-Gal, UDP-galactose; Man-6P, mannose-6-phosphate; Man-1P, mannose-1-phosphate; GDP-Man, GDP-mannose; GDP-Fuc, GDP-fructose; GlcN-6P, glucosamine-6-phosphate; GlcNAc-6P, N-acetylglucosamine-6-phosphate; GlcNAc-1P, N-acetylglucosamine-1-phosphate; UDP-GlcNAc, UDP-N-acetylglucosamine; UDP-GlcA, UDP-glucuronic acid (glucuronate); UDP-SQ, UDP-6-sulfoquinovose; UDP-Xyl, UDP-xylose; UDP-Ara, UDP –arabinose; UDP-Rha, UDP-rhamnose; GDP-Gul, GDP –gulose; GDP-Gal, GDP- galactose; GDP-4-keto-6-deoxy-D-man, GDP-4-keto-6-deoxy-D-mannose; UDP-4-keto-6-deoxy-D-Glc, UDP-4-keto-6-deoxy-D-glucose. Enzyme abbreviations are also as follows: GLK, glucokinase; PGM, phosphoglucomutase; GALAK, galactokinase; USP, UDP-sugar pyrophosphorylase; GALE, UDP-glucose 4-epimerase; RHM, UDP-glucose 4,6-dehydratase G6PI glucose-6-phosphate isomerase; MPI, mannose-6-phosphate isomerase; UGD, UDP-glucose-6-dehydrogenase; SQD, UDP-sulfoquinovose synthase; GLMS, glutamine-fructose-6-phosphatetransaminase; FRK, fructokinase; UAP, UDP-N-acetylglucosamine diphosphorylase; PAGM, phosphoacetylglucosaminemutase; CHS, chitin synthase; PMM, phosphomannomutase; FUK, fucokinase; GMD, GDP-mannose 4,6-dehydratase; GME, GDP-D-mannose 3′ 5′-epimerase; FCL, GDP-L-fucose synthase; UXS, UDP-glucuronate decarboxylase; NST, Nucleotide-sugar transporter; GMS, UDP-galactose transmembrane transporter; ABC, ABC transporter.
